MNXR197245: tubulin N-acetyltransferase

Reaction: acetyl-CoA + Tubulin-L-Lysine = 2 H(+) + N(6)-acetyl-L-lysine residue + CoA
Mass and charge balanced.
EC numbers: 2.3.1.108 (alpha-tubulin N-acetyltransferase)

The same reaction in each source database:
- ModelSEED rxn27398 (tubulin N-acetyltransferase; TAT; TUBULIN-N-ACETYLTRANSFERASE-RXN.c; acetyl-CoA:[alpha-tubulin]-L-lysine 6-N-acetyltransferase; acetyl-CoA:[alpha-tubulin]-L-lysine N6-acetyltransferase; acetyl-CoA:alpha-tubulin-L-lysine N-acetyltransferase; alpha-tubulin N-acetyltransferase; alpha-tubulin acetylase; alpha-tubulin acetyltransferase): Acetyl-CoA + Tubulin-L-Lysine = CoA + H+ + Tubulin-acetyl-L-lysine
